Subunit: HEXA
Organism: Homo sapiens

Complexes listed under this subunit:
- Beta-hexosaminidase S complex: HEXA x2 [ComplexPortal; PMID 16698036, 6458607, 25645918, 14755292, 11707436]